# OhcR regulon

Organism: Desulfohalobium retbaense DSM 5692
Source: RegPrecise 3
Regulator type: Transcription factor
Size: 2 genes in 1 operons
Method: comparative genomics reconstruction; positions are relative to the first gene's start codon

Regulated operons:
- Dret_0167-ohcC. Sites: CACAATGTTTAAACATGTGT at -343 (score 5); ACATGTGTTTAAACACCCTG at -331 (score 4.6). Genes: Dret_0167: cytochrome c family protein; ohcC (Dret_0166): Cytochrome B561.

Biological process: Energy metabolism
Regulator family: Fis
Regulator locus tag: Dret_0168
Regulog: OhcR - Desulfovibrionales
